A KEGG ortholog group

Pathways:
* Aminoacyl-tRNA biosynthesis (map00970)

Diseases:
* MELAS syndrome (H01347)
* Myoclonic Epilepsy and Ragged-Red Fiber Disease (H01356)

Functional classification:
* KEGG Orthology (KO) > Brite Hierarchies > RNA family > Non-coding RNAs
* Non-coding RNAs > Transfer RNA

This ortholog is tRNA His.
KEGG ortholog K14226
Symbol: tRNA-His

Genes in model organisms:
* Homo sapiens (human): TRH-GTG1-6, TRH-GTG1-7, TRH-GTG1-5, TRH-GTG1-8, TRH-GTG1-1, TRH-GTG1-9, TRH-GTG1-4, TRH-GTG1-3, TRH-GTG1-2, MT-TH
* Mus musculus (house mouse): n-THgtg4, n-THgtg7, n-THgtg1, n-THgtg9, n-THgtg6, n-THgtg8, n-THgtg10, mt-Th, n-THgtg2, n-THgtg5, n-THgtg3
* Drosophila melanogaster (fruit fly): trnH
* Caenorhabditis elegans (nematode): B0513.t1, C06G1.t1, C49F5.t1, F28F8.t2, F28H6.t2, F28H6.t3, F28H6.t4, F28H6.t5, F28H6.t6, F28H6.t7, W09G10.t1, Y17G9A.t1, Y40H7A.308, Y40H7A.309, Y40H7A.t1, Y40H7A.t2, Y57G11C.t1, Y65A5A.t4, Y7A9D.63, Y7A9D.t1, ZC449.10, ZC449.t1, KEF34_t21
* Saccharomyces cerevisiae (budding yeast): YNCE0013W, YNCE0021C, YNCG0003C, YNCG0011W, YNCH0001W, YNCK0012C, YNCM0020W, tH(GUG)Q
* Arabidopsis thaliana (thale cress): AT1G02600, AT1G07760, AT2G28770, AT3G06665, AT4G02055, AT4G14345, AT4G39345, AT5G02505, AT5G49435, AT5G64735, trnH, trnH(GTG)
* Escherichia coli K-12 MG1655: hisR
* Bacillus subtilis subsp. subtilis 168: trnD-His, trnB-His
* Rattus norvegicus (rat): Trnh
* Danio rerio (zebrafish): trnah-gug, trnah-aug, mt-th
* Schizosaccharomyces pombe (fission yeast): SPOM_SPCTRNAHIS.03, SPOM_SPCTRNAHIS.04, SPOM_SPBTRNAHIS.01, SPOM_SPBTRNAHIS.02, trnH(gug), ScpofMt26
* Oryza sativa japonica (Japanese rice): OrsajCt145, OrsajCt161, trnH
* Mycobacterium tuberculosis H37Rv: hisT
* Pseudomonas aeruginosa PAO1: PA1796.2, PA1796.4
* Synechocystis sp. PCC 6803: trnH-GUG

References:
* Hsu LM et al. Structure of an Escherichia coli tRNA operon containing linked genes for arginine, histidine, leucine, and proline tRNAs. J Bacteriol 158:934-42 (1984) PMID:6327651
* Gong S et al. A deafness-associated tRNAHis mutation alters the mitochondrial function, ROS production and membrane potential. Nucleic Acids Res 42:8039-48 (2014) doi:10.1093/nar/gku466
